High protein diet in the induction of sIgA response
Dietary protein increases T-cell-independent sIgA production through changes in gut microbiota-derived extracellular vesicles. Jian Tan, et al. Nat Commun. 2022;13:4336. PMC9329401, F7

High protein diet feeding promotes succinate production by the gut microbiota. High levels of luminal succinate induce gut bacterial cellular stress and reactive oxygen species (ROS) production, which promote vesiculation and increased production of microbiota-derived extracellular vesicles. Microbiota-derived extracellular vesicles can directly activate TLR4 expressed on the gut epithelium, activating downstream NFκB signalling that results in increased expression of APRIL, CCL28 and PIGR, which drives the T-cell-independent sIgA response. Increased TLR4 signalling also potentiates pro-inflammatory responses, resulting in more severe DSS-induced colitis. Increased intestinal succinate observed in IBD patients may contribute to disease pathology by promoting microbiota-derived extracellular vesicle production and the TLR4/NFκB signalling pathway.

Candidate Homo sapiens genes, from OCR of the figure and alias matching: PIGR, TLR4, CCL28
